Thr_leader regulon
Vibrio fischeri ES114, RegPrecise 3

Biological process: Threonine biosynthesis
Regulator family: RF00506
Regulog: Thr_leader - Vibrionales
Regulator type: RNA regulatory element
Size: 3 genes in 1 operons
Method: comparative genomics reconstruction; positions are relative to the first gene's start codon

Regulated operons:
- thrA-thrB-thrC. Element: ATTATCAGCTCTATG... at -232 (score 55.2). Genes: thrA (VF_2118): Aspartokinase (EC 2.7.2.4) / Homoserine dehydrogenase (EC 1.1.1.3); thrB (VF_2117): Homoserine kinase (EC 2.7.1.39); thrC (VF_2116): Threonine synthase (EC 4.2.3.1).
